Targeting the phosphoinositide 3-kinase (PI3K) pathway in cancer
Targeting the phosphoinositide 3-kinase (PI3K) pathway in cancer. Pixu Liu, et al. Nat Rev Drug Discov. ;8(8):627-644. PMC3142564, F4a

Figure 4a. Differential functions of p110α and p110β isoforms. p110α is the major effector downstream of RTKs and p110β is an effector for both RTKs and GPCRs. Their differential roles in many biological functions are indicated. Many of these roles are associated with cancer (solid lines). An association between chronic inflammation and cancer has been indicated (dashed line). RTK, receptor tyrosine kinase; GPCR, G-protein coupled receptor.Figure 4b. Schematic of PI3K isoform-selective inhibition in the treatment of cancers featuring specific oncogenic lesions. Recent studies point to p110β as a primary target for PTEN-deficient cancers. However, in the case oncogenic lesions such as RTK amplification or mutation, Ras mutation, or activating PIK3CA mutations, the PI3K signaling largely depends on p110α, perhaps even in the absence of PTEN. RTK, receptor tyrosine kinase; GPCR, G-protein coupled receptor; PTEN, phosphatase and tensin homologue. PI(3,4,5)P3, phosphatidylinositol-3,4,5-triphosphate; PI(4,5)P2, phosphatidylinositol-4,5-bisphosphate.

Possible Homo sapiens genes, matched automatically to the figure's text: PIK3CA, PIK3CB, FZD4, NMUR1, LPAR3, LGR6, MRGPRX3, MRGPRX4, GPR151, OXER1, GPRC6A, MRGPRX1, VN1R17P, GPR166P, GRM1, GRM2, GRM3, GRM4, GRM5, GRM6, GRM7, GRM8, CASR, GABBR1, GABBR2, GPR156, GPR158, GPR179, GPRC5A, GPRC5B, GPRC5C, GPRC5D
